AP2A1: innate immunity interactions
Curated in InnateDB. Organism: Homo sapiens.

- ZBTB46 interacts with AP2A1 (physical association). anti bait coimmunoprecipitation, epithelial cell, embryonic kidney cell line, PMID 26186194